# Gbgt1, globoside alpha-1,3-N-acetylgalactosaminyltransferase 1 (Mus musculus)

Lipid-related gene in the LIPID MAPS Proteome Database (LMP002399). Gene ID 227671. UniProt Q8VI38.

Synonyms: Fgs; Fs
Alternate names: globoside alpha-1,3-N-acetylgalactosaminyltransferase 1; forssman glycolipid synthase; forssman glycolipid synthetase
Map Location: 2 A3 2
EC Number: 2.4.1.88
Catalytic Activity: UDP-N-acetyl-alpha-D-galactosamine + N-acetyl- D-galactosaminyl-(1->3)-D-galactosyl-(1->4)-D-galactosyl-(1->4)-D- glucosyl-(1<->1)-ceramide = UDP + N-acetyl-D-galactosaminyl- (1->3)-N-acetyl-D-galactosaminyl-(1->3)-D-galactosyl-(1->4)-D- galactosyl-(1->4)-D-glucosyl-(1<->1)-ceramide.
Cofactor: Name=Mn(2+); Xref=ChEBI:CHEBI:29035; Evidence={ECO:0000250};
Function: Catalyzes the formation of Forssman glycolipid via the addition of N-acetylgalactosamine (GalNAc) in alpha-1,3-linkage to GalNAcb-1,3Gala-1,4Galb-1,4GlcCer (Gb4Cer). Forssman glycolipid (also called Forssman antigen; FG) probably serves for adherence of some pathogens. Conversely, it diminishes Shiga toxins susceptibility. {ECO:0000269 PubMed:14573676}.
Pathway: Protein modification; protein glycosylation.
Similarity: Belongs to the glycosyltransferase 6 family. {ECO:0000305}.
Subcellular Location: Golgi apparatus membrane {ECO:0000250}; Single-pass type II membrane protein {ECO:0000250}.
KEGG pathways: Glycosphingolipid biosynthesis - globo series; Metabolic pathways
GO function: globoside alpha-N-acetylgalactosaminyltransferase activity (IDA); metal ion binding (IEA)
GO process: lipid glycosylation (TAS); protein glycosylation (IEA)
GO component: Golgi apparatus (IEA); integral component of membrane (IEA); membrane (TAS)
Domains: Glycosyl transferase, family 6; Nucleotide-diphospho-sugar transferases